MNXR115827: AMP-activated kinase

Reaction: dephospho-[hydroxymethylglutaryl-CoA reductase (NADPH)] kinase (MNXM17215) + ATP (MNXM3) = [hydroxymethylglutaryl-CoA reductase (NADPH)] kinase (MNXM18507) + ADP (MNXM40333)
Not balanced or not checked.
Compounds:
- dephospho-[hydroxymethylglutaryl-CoA reductase (NADPH)] kinase (MNXM17215; metacycM:Dep-HMG-CoA-reductase-NADPH-kinases)
- ATP (MNXM3; chebi:30616), C10H12N5O13P3, charge -4, SMILES NC1=NC=NC2=C1N=CN2[C@@H]1O[C@H](COP(=O)([O-])OP(=O)([O-])OP(=O)([O-])[O-])[C@@H](O)[C@H]1O
- [hydroxymethylglutaryl-CoA reductase (NADPH)] kinase (MNXM18507; metacycM:HMG-CoA-reductase-NADPH-kinases)
- ADP (MNXM40333; chebi:456216), C10H12N5O10P2, charge -3, SMILES NC1=NC=NC2=C1N=CN2[C@@H]1O[C@H](COP(=O)([O-])OP(=O)([O-])[O-])[C@@H](O)[C@H]1O
EC numbers: 2.7.11.3 (dephospho-[reductase kinase] kinase)

The same reaction in each source database:
- MetaCyc DEPHOSPHO-REDUCTASE-KINASE-KINASE-RXN: ATP + dephospho-[hydroxymethylglutaryl-CoA reductase (NADPH)] kinase = ADP + [hydroxymethylglutaryl-CoA reductase (NADPH)] kinase
- ModelSEED rxn19464 (AMP-activated kinase; AMP-activated protein kinase kinase; ATP:dephospho-{[hydroxymethylglutaryl-CoA reductase (NADPH)] kinase} phosphotransferase; DEPHOSPHO-REDUCTASE-KINASE-KINASE-RXN.c; STK30; dephospho-[reductase kinase] kinase; hydroxymethylglutaryl coenzyme A reductase kinase kinase; hydroxymethylglutaryl coenzyme A reductase kinase kinase (phosphorylating); reductase kinase; reductase kinase kinase): ATP + Dep-HMG-CoA-reductase-NADPH-kinases = ADP + HMG-CoA-reductase-NADPH-kinases
